# GMNN mutation
KEGG variant 51053v1, Homo sapiens
Type: Loss of function
Gene: GMNN  geminin DNA replication inhibitor

## Variations
- mutations; OmimVar: 602842

## Networks
- DNA replication (nt06509)

## Diseases
- Meier-Gorlin syndrome (H01889)

## References
- Burrage LC et al. De Novo GMNN Mutations Cause Autosomal-Dominant Primordial Dwarfism Associated with Meier-Gorlin Syndrome. Am J Hum Genet 97:904-13 (2015) doi:10.1016/j.ajhg.2015.11.006
